superpathway of heme b biosynthesis from glutamate

Organisms with evidence: Arabidopsis thaliana, Nicotiana tabacum, Triticum aestivum
Source: PlantCyc 17.0

Identifier: PWY-5918
Pathway class: Heme b Biosynthesis
Sub-pathways: heme b biosynthesis I (aerobic); tetrapyrrole biosynthesis I (from glutamate)
Linked pathways: L-glutamate -> L-glutamate Biosynthesis; protoheme -> protoheme + (2E,6E)-farnesyl pyrophosphate + H2O => ferroheme o + pyrophosphate
Expected taxonomic range: Pseudomonadota; Magnoliopsida; Archaea
References: PMID 16093570, 10631248, 8175771, 15144063

Summary:
Heme (protoheme, heme b) is an iron-containing prosthetic group found in many essential proteins including cytochromes and heme-containing globins. In addition to its role in oxidative metabolism, heme also functions as a regulatory molecule in transcription, translation, protein targeting, protein stability, and cellular differentiation. Heme is a porphyrin member of the cyclic tetrapyrroles. Even though it is biosynthesized as protoheme, different derivatives of protoheme can be formed that differ in modifications to the porphyrin ring, including how it is bound to the protein, such as heme o, heme a, heme c, and heme d. The protoheme biosynthetic pathway shown here is found in some bacteria (including Escherichia coli), archaea, and plants. In these organisms the tetrapyrrole biosynthesis pathway starts with glutamate (see above and tetrapyrrole biosynthesis I (from glutamate)). In many other organisms, including animals, fungi, apicomplexan protozoa (such as the malaria parasite Plasmodium falciparum [PMID 15144063]), and members of the α-proteobacteria, the tetrapyrrole biosynthesis pathway starts with glycine and succinyl-CoA. Both the glycine and glutamate pathways are present in the chloroplast-containing Euglena gracilis (reviewed in [PMID 13680202, 15576047, 12051904, 16093570]).

Steps:
[tetrapyrrole biosynthesis I (from glutamate)]
1. a tRNAglu + L-glutamate + ATP => an L-glutamyl-[tRNAGlu] + pyrophosphate + AMP (EC 6.1.1.17; GLURS-RXN)
   no enzyme is linked to this step in the database
2. an L-glutamyl-[tRNAGlu] + NADPH + H+ => (S)-4-amino-5-oxopentanoate + NADP+ + a tRNAglu (EC 1.2.1.70; GLUTRNAREDUCT-RXN)
   enzyme: glutamyl-tRNA reductase [Chlamydomonas reinhardtii], encoded by Cre07.g342150; evidence: PMID 16158240. Note: This enzyme is likely a chloroplast-localized homodimeric protein.
   enzyme: glutamyl-tRNA reductase [Arabidopsis thaliana], encoded by HEMA1 (AT1G58290); evidence: PMID 10631248, 8605295, 7908550. Note: Glutamyl-tRNA reductase (GluTR) is an unusual enzyme which catalyzes the NADPH-dependent reduction of the loaded tRNA Glu-tRNAGlu to glutamate 1-semialdehyde (GSA) with the release of free tRNAGlu. The enzyme recognizes the tRNA cofactor in a nucleotide sequence-specific fashion and does not discriminate on the basis of the activated amino acid. The Arabidopsis thaliana HEMA1 gene was heterologously expressed in the hemA E. coli strain lacking the endogenous GluTR enzyme. The Arabidopsis gene was shown to complement the mutation, thereby confirming that AtHEMA1 encodes for GluTR.
   enzyme: glutamyl-tRNA reductase [Arabidopsis thaliana], encoded by HEMA2 (AT1G09940); evidence: PMID 8605295, 7908550. Note: Glutamyl-tRNA reductase (GluTR) is an unusual enzyme which catalyzes the NADPH-dependent reduction of the loaded tRNA Glu-tRNAGlu to glutamate 1-semialdehyde (GSA) with the release of free tRNAGlu. The enzyme recognizes the tRNA cofactor in a nucleotide sequence-specific fashion and does not discriminate on the basis of the activated amino acid. The Arabidopsis thaliana HEMA2 gene, identified through sequence similarity with the HEMA1-encoded GluTR, was heterologously expressed in the hemA E. coli strain lacking the endogenous GluTR enzyme. The Arabidopsis gene was shown to complement the mutation, thereby confirming that AtHEMA2 encodes for GluTR.
3. (S)-4-amino-5-oxopentanoate => 5-aminolevulinate (EC 5.4.3.8; GSAAMINOTRANS-RXN)
   enzyme: glutamate-1-semialdehyde 2,1-aminomutase [Arabidopsis thaliana], encoded by GSA1 (AT5G63570); evidence: PMID 7908550. Note: The Arabidopsis thaliana gene GSA1 was heterologously expressed into the mutant hemL E. coli strain lacking the endogenous glutamate 1-semialdehyde-2,1-aminomutase (GSA-AM) enzyme, and was shown to fully complement the mutation. Expression of the gene in Arabidopsis was demonstrated to be light-induced.
   enzyme: glutamate-1-semialdehyde aminotransferase [Arabidopsis thaliana], encoded by GSA1 (AT5G63570); evidence: PMID 7908550. Note: The Arabidopsis thaliana gene GSA1 was heterologously expressed into the mutant hemL E. coli strain lacking the endogenous glutamate 1-semialdehyde-2,1-aminomutase (GSA-AM) enzyme, and was shown to fully complement the mutation. Expression of the gene in Arabidopsis was demonstrated to be light-induced.
4. 2 5-aminolevulinate => H+ + 2 H2O + porphobilinogen (EC 4.2.1.24; PORPHOBILSYNTH-RXN)
   no enzyme is linked to this step in the database
5. 4 porphobilinogen + H2O => preuroporphyrinogen + 4 ammonium (EC 2.5.1.61; OHMETHYLBILANESYN-RXN)
   enzyme: hydroxymethylbilane synthase [Arabidopsis thaliana], encoded by HEMC (AT5G08280); evidence: PMID 8192681, 8000000. Note: Porphobilinogen deaminase (PBG deaminase) has been purified to homogeneity from Arabidopsis thaliana extracts (16,000-fold). The protein was shown to be monomeric and to contain a dipyrromethane cofactor attached covalently to an invariant cysteine (Cys-242 in the E. coli orthologue, Cys-254 in the Arabidopsis protein). Arabidopsis PBG deaminase exhibits a broad pH optimum between 7.7 and 8.5. The enzyme shows remarkable thermal stability with little loss of activity after heating to 70 ºC. A number of inhibitors (see below) have been identified. Notably, NH3 (tested in the form of NH4Cl), a product of deamination was shown to inhibit PBG deaminase activity. All the prophyrins and porphyrinogens tested also inhibited activity to some extent (5-15%), but none were highly inhibitory. Another study isolated the gene (HEMC) encoding the enzyme. N-terminal sequencing of the purified enzyme indicates that the purified protein is highly likely to be encoded by HEMC [PMID 8000000, 8192681]. The product of this gene was shown to be nuclear-encoded, and bound to the chloroplast.
6. preuroporphyrinogen => uroporphyrinogen-III + H2O (EC 4.2.1.75; UROGENIIISYN-RXN)
   enzyme: uroporphyrinogen III synthase [Arabidopsis thaliana], encoded by AT2G26540; evidence: PMID 18042043. Note: UROS (uroporphyrinogen III synthase) catalyzes the formation of uroporphyrinogen III, an important tetrapyrrole compound that feeds into chlorophyll, heme, and siroheme biosynthesis. Although this enzymatic activity is present in many species, the primary amino acid sequence for this enzyme differs significantly across kingdoms. For example, comparable enzymes in humans and E.coli have only 20% amino acid identity. Therefore, the Arabidopsis version of this protein was cloned through functional complementation. Its specific enzymatic activity was then confirmed through in vitro assays of purified recombinant protein. It possesses the 7 invariant residues identified in uroporphyrinogen III synthases from other kingdoms, as well as 12 out of 15 of the conserved residues. It is also predicted to have structural similarity to the human protein. Based on in vitro assays, a recombinant form of the protein lacking the first 81 amino acids (UROSΔ81) had an apparent specific activity of 76 +/ 3.8 μmol h^-1 mg^-1 but this may have been limited by the availability of the hydroxymethylbilane substrate in the assay. UROS has an N-terminal extension not found in other non-plant species that likely functions as an N-terminal transit peptide directing UROS entry into the chloroplast. Both in vitro import assays using pea chloroplasts and in vivo UROS:GFP localization experiments using tobacco cells indicate that UROS is targetted to this plastid. Though gel permeation assays using a truncated form of the protein (UROSΔ81) detected a molecular mass of ~62 kD for this protein, indicative of potential dimerization, all of the other uroporphyrinogen III synthases studied to date function as monomers suggesting that the Arabidopsis UROS enzyme is also likely to function as a monomer.
   enzyme: uroporphyrinogen III cosynthetase [Triticum aestivum], gene not recorded; inhibited by potassium chloride, magnesium dichloride, sodium sulfate, ammonium chloride, sodium chloride; evidence: PMID 5636375. Note: Uroporphyrinogen synthetase was isolated from wheat germ extracts. The enzyme is very sensitive to heat and loses almost all its activity when preincubated for 15 min at 50 ºC. The enzyme shows a maximum activity at 37 ºC. The enzyme has a sharp pH optimum at 8.2, which rapidly decreases at higher and lower pH values.
[heme b biosynthesis I (aerobic)]
7. uroporphyrinogen-III + 4 H+ => coproporphyrinogen III + 4 CO2 (EC 4.1.1.37; UROGENDECARBOX-RXN)
   enzyme: uroporphyrinogen decarboxylase [Nicotiana tabacum], encoded by UROD; evidence: PMID 7599310. Note: A gene (UROD) encoding for the Nicotiana tabacum uroporphyrinogen decarboxylase was overexpressed and purified from E. coli extracts. The recombinant protein was demonstrated to have the predicted enzymatic activity and could catalyze the conversion of octacarboxylic porphyrin: uroporphyrinogen III, to the tetracarboxylic porphyrin: coproporphyrinogen III. The reaction involve successive decarboxylation steps; several reaction intermediates have been detected by HPLC which presumable represent the hepta-, hexa- and pentacarboxylic porphyrin intermediates. The exact sequence of decarboxylation events - if it exists - has not been specified.
   enzyme: uroporphryinogen decarboxylase [Zea mays], encoded by Zm00001d029074
8. coproporphyrinogen III + dioxygen + 2 H+ => protoporphyrinogen IX + 2 CO2 + 2 H2O (EC 1.3.3.3; RXN0-1461)
   enzyme: coproporphyrinogen III oxidase [Chlamydomonas reinhardtii], encoded by Cre02.g085450
   enzyme: coproporphyrinogen oxidase [Zea mays], encoded by Zm00001d026277; located in plastid stroma; evidence: PMID 20089766. Note: CPX2 does not have a transit peptide characteristic for plastid, and in assays using fluoresenct tagged-protein, is localized to mitochondria, and not plastids.
   enzyme: coproporphyrinogen III oxidase [Glycine max], encoded by G-9144; evidence: PMID 8219054. Note: The Glycine max gene CPO encodes for a coproporphyrinogen III oxidase (CPO) found in etioplasts. The gene was overexpressed in E. coli using a construct that mostly contains the coding sequence for the mature protein (pMACO2) and not the targeting sequence (contained in construct pMACO1). Whereas the protein molecular mass on SDS-PAGE gels was determined to be 37 kDa, its native molecular mass was assessed at 66 kDa, indicating that the native protein is a dimer, as was reported for the yeast and mouse liver enzymes [PMID 3516695, 2540974]. The enzyme was purified to homogeneity and studied for its catalytic properties. The pH optimum was assessed at 7.0 in potassium phosphate buffer compared to pH 7.4 and pH 7.6 for the rat liver and yeast enzymes, respectively [PMID 666752, 3516695].
   enzyme: coproporphyrinogen III oxidase [Arabidopsis thaliana], encoded by HEMF1 (AT1G03475); evidence: PMID 16244444, 1148187. Note: The Arabidopsis thaliana gene HEMF1 was heterologously expressed into the hemF Saccharomyces cerevisiae mutant strain lacking endogenous coproporphyrinogen III oxidase activity, and was shown to fully complement the mutation.
   enzyme: coproporphyrinogen oxidase [Zea mays], encoded by Zm00001d002358
9. protoporphyrinogen IX + 3 dioxygen => protoporphyrin IX + 3 hydrogen peroxide (EC 1.3.3.4; PROTOPORGENOXI-RXN)
   enzyme: protoporphyrinogen oxidase [Chlamydomonas reinhardtii], encoded by Cre09.g396300
   enzyme: protoporphyrinogen oxidase [Arabidopsis thaliana], encoded by PPOX (AT4G01690); evidence: PMID 8982084. Note: The Arabidopsis thaliana gene PPOX was heterologously expressed into the hemG E. coli mutant strain lacking the endogenous protoporphyrinogen oxidase enzyme, and was shown to fully complement the mutation.
   enzyme: protoporphyrinogen IX oxidase [Nicotiana tabacum], encoded by PPXII; inhibited by acifluorfen; evidence: PMID 9238074. Note: The Nicotiana tabacum gene PPXII which shared sequence similarities with other plant and bacterial protoporphyrinogen IX oxidases (PPOX) was expressed in E. coliand shown to indeed possess PPOX activity. This enzyme (isozyme II) was found to be located in mitochondria whilst another isoform (isozyme I, see protoporphyrinogen IX oxidase isozyme I), whose activity was unfortunately not confirmed, was found to be located in the plastids.
10. protoporphyrin IX + Fe2+ <=> protoheme + 2 H+ (EC 4.98.1.1; PROTOHEMEFERROCHELAT-RXN)
   enzyme: ferrochelatase [Arabidopsis thaliana], encoded by AT5G26030; evidence: PMID 8175771, 11602264, 9753778, 12374307, 17416636. Note: The cDNA encoding ferrochelatase I (FC1), one out of two ferrochelatases found in the genome of Arabidopsis thaliana has been isolated and partially characterized. FC1 catalyzes the last step of the heme biosynthesis, i.e. the insertion of ferrous iron into protoporphyrin IX to form protoheme. The molecular function could be confirmed by functional complementation of a yeast mutant lacking ferrochelatase activity. FC1 has been demonstrated to be located in chloroplasts more specifically in the thylakoid and the envelope. Ferrochelatase 1 is expressed in all tissues of the plant, especially high in roots and flowers. The difference in expression pattern and localization between the two ferrochelatases has been interpreted as a division of the corresponding function. FC1 has been shown to be co-expressed with the entry enzyme of the tetrapyrrole biosynthesis I (from glutamate), i.e. glutamyl-tRNA reductase (HEMA2) and is involved under normal conditions in heme biosynthesis in non-photosynthetic tissues. However, under oxidative stress, FC1 together with HEMA2 is induced in photosynthetic tissues and contributes to heme supply for defensive hemoproteins such as cytochrome P450's.
   enzyme: ferrochelatase [Arabidopsis thaliana], encoded by AT2G30390; evidence: PMID 11602264, 9753778, 17416636, 12374307. Note: The cDNA encoding ferrochelatase II (FC2), one out of two ferrochelatases found in the genome of Arabidopsis thaliana has been isolated and partially characterized. FC2 catalyzes the last step of the heme biosynthesis, i.e. the insertion of ferrous iron into protoporphyrin IX to form protoheme. The molecular function could be confirmed by functional complementation of a yeast mutant lacking ferrochelatase activity. FC2 has been demonstrated to be located in chloroplasts more specifically in the thylakoid, the stroma and the envelope. Ferrochelatase 2 is expressed in aerial and green tissues of the plant, but not in roots. The difference in expression pattern and localization between the two ferrochelatases has been interpreted as a division of the corresponding function. FC2 has been shown to be correlated with the entry enzyme of the tetrapyrrole biosynthesis I (from glutamate), i.e. glutamyl-tRNA reductase (HEMA1) and is involved under normal conditions in heme biosynthesis in photosynthetic tissues. However, under oxidative stress, FC2 together with HEMA1 is down-regulated and their function is partly adopted by the other pair of ferrochelatase and glutamyl-tRNA reductase FC1 and HEMA 2.

Genes (18): Cre07.g342150, HEMA1, HEMA2, GSA1, HEMC, AT2G26540, UROD, Zm00001d029074, Cre02.g085450, Zm00001d026277, G-9144, HEMF1, Zm00001d002358, Cre09.g396300, PPOX, PPXII, AT5G26030, AT2G30390
